Iron homeostasis disruption in HLRCC
Advances in hereditary leiomyomatosis and renal cell carcinoma (HLRCC) research. Aikseng Ooi. Semin Cancer Biol. ;61:158-166. PMC7078051, F4

Fumarate accumulates at millimolar (mM) concentration in HLRCC cells. The accumulated fumarate drives constitutive NRF2 activation, which promoter the transcription of ferritin light (FTL) and ferritin heavy (FTH1) genes. Fumarate also inhibits iron regulatory proteins (IRPs) ability to repress FTL and FTH1 mRNA translation, resulting in high intracellular ferritin level. This high intracellular ferritin can sequester free iron, resulting in a drop in labile iron pool. The high ferritin level also indirectly activates FOXM1 transcription factor, which drive a sustained proliferative signaling. Iron is an essential element in many cellular processes. HLRCC cells rely on ferritinophagy to release ferritin stored iron. Fumarate was also shown to indirectly inhibit AMP kinase (AMPK), which in turn indirectly inhibit divalent metal transporter 1 (DMT1) expression. This prevents the efflux of iron from endosome into the cytoplasm, further reduces the labile iron pool. The low labile iron pool, causes IRPs to repress HIF2A translation, resulting in specific activation of HIF1A. Red colored arrow indicates that the pathway is upregulated in HLRCC cells. Blue colored arrow indicates that the pathway is down regulated in HLRCC cells. Green colored arrow indicates that the pathway is required in HLRCC cells. Dotted line indicates indirect mechanism. Solid line indicates that direct mechanism has been reported.

Possible Homo sapiens genes, matched automatically to the figure's text: CUL3, CUL2, RBX1, VHL, FTL, FTH1, FOXM1, KEAP1
